HYOU1: pathway-derived functional interactions
Reactome functional interaction network. Organism: Homo sapiens.

- HYOU1 is functionally linked, without direction, to [same complex, shared input] SCARF1.